Reaction: 5'-Phosphoribosylglycinamide + 10-Formyl-8-deazafolate <-> 5'-Phosphoribosyl-N-formylglycinamide + 8-Deazafolate (SABIO-RK)

Escherichia coli: phosphoribosylglycinamide formyltransferase (EC 2.1.2.2), purN (P08179). Source: Subcloning, characterization, and affinity labeling of Escherichia coli glycinamide ribonucleotide transformylase (PMID 2185839).
  - 10-Formyl-8-deazafolate + 5'-Phosphoribosylglycinamide => 8-Deazafolate + 5'-Phosphoribosyl-N-formylglycinamide; recombinant; 26 °C; kcat 0.069 ± 0.013 s^-1, kcat/Km(10-Formyl-8-deazafolate) 500 M^-1 s^-1, concentration(unknown compound) 1e-09 to 5e-09 M, concentration(5'-Phosphoribosylglycinamide) 0.0002 M, Km(10-Formyl-8-deazafolate) 0.00015 ± 4e-05 M